A biochemical reaction

## Equation
UDP-glucosamine <=> UDP-galactosamine

## Compounds
* UDP-glucosamine (C02200, C15H25N3O16P2)
* UDP-galactosamine (C02467, C15H25N3O16P2)

## Substrate-product pairs
* UDP-glucosamine / UDP-galactosamine (RC00289)

Name of this reaction: UDP-glucosamine 4-epimerase
KEGG reaction R03881

## Enzymes
* UDP-glucosamine 4-epimerase (EC 5.1.3.16)

## Cross-references
* RHEA: 23495
